Pathway figure: Splice and Dice: Intronic microRNAs, Splicing and Cancer
Paper: Splice and Dice: Intronic microRNAs, Splicing and Cancer. Alex C. H. Wong, et al. Biomedicines. 2021 Sep;9(9):1268. PMC8465124, F1
Automatic matches of the figure's words to Homo sapiens gene names (unchecked): DROSHA, DGCR8, DBR1

Caption: Overview of miRNA Biogenesis. (A) Intergenic primary miRNAs (pri-miRNAs) undergo co-transcriptional microprocessing via DGCR8/DROSHA to produce precursor miRNA (pre-miRNA). (B) In intronic miRNAs, microprocessing occurs during intron commitment for splicing and generally completes before the intron is spliced. (C) Mirtrons are a special class of intronic miRNAs whereby pre-miRNAs are derived directly from intron splicing and (D) lariat debranching by DBR1. (E) Canonical and mirtron pre-miRNAs join a common pathway of Exportin-5 mediated cytoplasmic export, after which (F) DICER cleavage produces a miRNA duplex. (G) miRNA duplexes are loaded onto Argonaute (Ago) proteins whereby strand selection occurs. (H) Retention of the miRNA guide strand by Ago is critical to the formation of the RNA induced silencing complex (RISC) which (I) targets protein-coding mRNAs promoting either transcript degradation or inhibiting translation. Pol II = RNA Polymerase II.
